Multi-omics approaches to uncover new transcriptional pathways for neuroprotection and molecular targets for effective axon regeneration
Live, Die, or Regenerate? New insights from multi-omic analyses. Nicole Y. Tsai, et al. Neuron. ;110(16):2516-2519. PMC9521179, F1

(A) Tian et al. performed an AAV-mediated in vivo CRISPR loss-of-function screen against all known mammalian TFs following ONC. RGC counts reflecting neuroprotection and RGC axon regeneration were assessed following the deletion of each TF. By integrating their CRISPR screening results with ATAC-Seq and RNA-Seq of injured RGCs following ONC, the authors uncovered parallel core transcriptional machinery to boost neuroprotection with synergistic effects in ONC and glaucomatous conditions. (B & C) Jacobi et al. and profiled RGCs primed for regeneration with scRNA-Seq following ONC and used retrograde labeling methods to distinguish regenerating from surviving but non-regenerating RGCs. The two studies used different surgical methods, as shown, to deliver a small-molecular weight fluorescent dye for retrograde labeling. (B) Jacobi et al. uncovered RGC taxonomy changes under three different regenerative interventions; differentiated GO patterns among dying, surviving, and regenerating RGCs; and showed that several molecules in neuropeptide signaling are critical for optic nerve regeneration. (C) compared regenerating RGCs to surviving but non-regenerating RGCs followed by PTEN KO and identified differentially expressed genes between the two RGC groups. They then tested the regeneration-associated genes using an AAV-overexpression screen. They uncovered a role for the tPA/Anxa2 pathway in promoting axon regeneration and protecting RGC loss under glaucomatous conditions.
